Candidate Homo sapiens genes, from OCR of the figure and alias matching: RASAL2, IPO5, BCL2, BAX, CDK6, CDK4, CCND1
Candidate Mus musculus genes, from OCR of the figure and alias matching: ras, Rasal2, Ipo5, Bcl2, Bax, Cdk6, Cdk4, Ccnd1

Caption: Illustration of IPO5 involvement in CRC. IPO5 interacts with the NLS sequence of RASAL2 leading to RASAL2 nuclear transposition, This preventing RASAL2 from functioning as a RAS signaling pathway suppressor in the cytoplasm. Thus resulting in RAS signal activation and CRC growth and metastasis
Paper: IPO5 promotes the proliferation and tumourigenicity of colorectal cancer cells by mediating RASAL2 nuclear transportation. Wenjuan Zhang, et al. J Exp Clin Cancer Res. 2019;38:296. PMC6617704, F7
Pathway figure: Illustration of IPO5 involvement in CRC
